Pathway figure: Partial diagram showing the flavone biosynthetic pathway
Paper: Flavone Synthases from Medicago truncatula Are Flavanone-2-Hydroxylases and Are Important for Nodulation. Juan Zhang, et al. Plant Physiol. 2007 Jun;144(2):741-751. PMC1914186, Figure 1

Caption: Partial diagram showing the flavone biosynthetic pathway. GhFNSII (CYP93B2) converts flavanones to flavones directly whereas MtFNSII produces a 2-hydroxyflavanone intermediate. The numbering schemes of carbon atoms are marked on the structures. The R group is either H or OH. When R = H (OH), the common names are liquiritigenin (naringenin), 2-hydroxyliquiritigenin (2-hydroxynaringenin), and 7,4′-dihydroxyflavone (apigenin), respectively. For isoflavones, only 5-deoxyisoflavonoids are shown.
